Relations of Homo sapiens PIMREG in PhosphoSitePlus, through Pathway Commons

PIMREG has its phosphorylation controlled by UHMK1 [PMID 20068231, 20097925, 20815410, 21406692, 21983960, 22424773 and 10 more].